NOTCH (NOTCH homologs)
Signalling relations curated in SPIKE. Organism: Homo sapiens.
Members of this Type 1 transmembrane protein family share structural characteristics including an extracellular domain consisting of multiple epidermal growth factor-like (EGF) repeats, and an intracellular domain consisting of multiple, different domain types. Notch family members play a role in a variety of developmental processes by controlling cell fate decisions. The Notch signaling network is an evolutionarily conserved intercellular signaling pathway which regulates interactions between physically adjacent cells. 

Family with members: NOTCH3, NOTCH4, NOTCH1, NOTCH2
Interacts with: DVL1 [PMID 8596950, 12015117, 18651172]